EC 4.2.3.153: (5-formylfuran-3-yl)methyl phosphate synthase

Other names: 2-furaldehyde phosphate synthase; 4-HFC-P synthase
Class: Lyases (EC 4.-.-.-) > Carbon-oxygen lyases (EC 4.2.-.-) > Acting on phosphates (EC 4.2.3.-)
Reaction catalysed:
- 2 D-glyceraldehyde 3-phosphate = 4-(hydroxymethyl)-2-furancarboxaldehyde phosphate + phosphate + 2 H2O
Rhea reactions: 2 D-glyceraldehyde 3-phosphate = 4-(hydroxymethyl)-2-furancarboxaldehyde phosphate + phosphate + 2 H2O (RHEA:43536)
Comments:
- The enzyme catalyzes the reaction in the direction of producing (5-formylfuran-3-yl)methyl phosphate, an intermediate in the biosynthesis of methanofuran.
- The sequence of events starts with the removal of a phosphate group, followed by aldol condensation and cyclization.
- Methanofuran is a carbon-carrier cofactor involved in the first step of the methanogenic reduction of carbon dioxide by methanogenic archaea.
- Formerly EC 4.1.99.21.
Pathways recorded on its proteins:
- Cofactor biosynthesis; methanofuran biosynthesis (14)

Swiss-Prot proteins (18 in 18 organisms):
- Archaeoglobus fulgidus (strain ATCC 49558 / DSM 4304 / JCM 9628 / NBRC 100126 / VC-16): mfnB (O28087)
- Kitasatospora aureofaciens (Streptomyces aureofaciens): Q9X4H5
- Methanobrevibacter smithii (strain ATCC 35061 / DSM 861 / OCM 144 / PS): mfnB (A5UNQ5)
- Methanocaldococcus jannaschii (strain ATCC 43067 / DSM 2661 / JAL-1 / JCM 10045 / NBRC 100440) (Methanococcus jannaschii): mfnB (Q58499)
- Methanococcus aeolicus (strain ATCC BAA-1280 / DSM 17508 / OCM 812 / Nankai-3): mfnB (A6UU96)
- Methanococcus maripaludis (strain C5 / ATCC BAA-1333): mfnB (A4FY92)
- Methanococcus maripaludis (strain C6 / ATCC BAA-1332): mfnB (A9A7Q1)
- Methanococcus maripaludis (strain C7 / ATCC BAA-1331): mfnB (A6VK15)
- Methanococcus maripaludis (strain DSM 14266 / JCM 13030 / NBRC 101832 / S2 / LL): mfnB (Q6LZC1)
- Methanococcus vannielii (strain ATCC 35089 / DSM 1224 / JCM 13029 / OCM 148 / SB): mfnB (A6USK6)
- Methanopyrus kandleri (strain AV19 / DSM 6324 / JCM 9639 / NBRC 100938): mfnB (Q8TUZ9)
- Methanosarcina acetivorans (strain ATCC 35395 / DSM 2834 / JCM 12185 / C2A): mfnB (Q8THS6)
- Methanosarcina barkeri (strain Fusaro / DSM 804): mfnB (Q46DH3)
- Methanosarcina mazei (strain ATCC BAA-159 / DSM 3647 / Goe1 / Go1 / JCM 11833 / OCM 88) (Methanosarcina frisia): mfnB (Q8PXV2)
- Methanothermobacter thermautotrophicus (strain ATCC 29096 / DSM 1053 / JCM 10044 / NBRC 100330 / Delta H) (Methanobacterium thermoautotrophicum): mfnB (O26244)
- Methylorubrum extorquens (Methylobacterium dichloromethanicum) (Methylobacterium extorquens): Q8GEK8
- Streptomyces coelicolor (strain ATCC BAA-471 / A3(2) / M145): SCO6440 (Q9ZBH3)
- Streptomyces griseus subsp. griseus (strain JCM 4626 / CBS 651.72 / NBRC 13350 / KCC S-0626 / ISP 5235): SGR_6403 (B1W5S5)
